Curated chemical-gene interactions, Comparative Toxicogenomics Database
Organism: organism not stated

The compound results in increased expression of protein:
- BAX, DDIT3 (PMID 27748814)
- HSPA5 (PMID 8818631)

The compound results in increased cleavage of protein:
- CASP3, CASP9 (PMID 27748814)

The compound results in increased phosphorylation of protein:
- EIF2S1, MAPK8 (PMID 27748814)

Interactions in context:
- salubrinal inhibits the reaction [the compound results in increased expression of BAX protein] (PMID 27748814)
- salubrinal inhibits the reaction [the compound results in increased cleavage of CASP3 protein] (PMID 27748814)
- salubrinal inhibits the reaction [the compound results in increased cleavage of CASP9 protein] (PMID 27748814)
- salubrinal inhibits the reaction [the compound results in increased expression of DDIT3 protein] (PMID 27748814)
- salubrinal inhibits the reaction [the compound results in increased phosphorylation of EIF2S1 protein] (PMID 27748814)
- salubrinal inhibits the reaction [the compound results in increased phosphorylation of MAPK8 protein] (PMID 27748814)

Effects on cell and tissue processes:
- the compound results in decreased oligosaccharide-lipid intermediate biosynthetic process (PMID 3667605)
- the compound results in decreased protein N-linked glycosylation (PMID 3667605)

Compound: Tunicamycin (MeSH D014415)
